A compound

Properties:
  Formula: C18H22N2O
  Exact mass: 282.1732
  Mol weight: 282.38

Classification:
  Pesticides > Obsolete pesticides > Insecticides > Others

The compound described above: Malonoben
KEGG compound C19039

Cross-references:
  CAS: 10537-47-0
  PubChem: 124489711
